Organism: Bos taurus

Pathways
De Novo Triacylglycerol Biosynthesis TG(16:1(9Z)/20:3(8Z,11Z,14Z)/24:0) (SMP0074467); De Novo Triacylglycerol Biosynthesis TG(16:1(9Z)/20:3(8Z,11Z,14Z)/24:1(15Z)) (SMP0074468); De Novo Triacylglycerol Biosynthesis TG(16:1(9Z)/20:4(5Z,8Z,11Z,14Z)/20:4(5Z,8Z,11Z,14Z)) (SMP0074469); De Novo Triacylglycerol Biosynthesis TG(16:1(9Z)/20:4(5Z,8Z,11Z,14Z)/20:4(8Z,11Z,14Z,17Z)) (SMP0074470); De Novo Triacylglycerol Biosynthesis TG(16:1(9Z)/20:4(5Z,8Z,11Z,14Z)/20:5(5Z,8Z,11Z,14Z,17Z)) (SMP0074471); De Novo Triacylglycerol Biosynthesis TG(16:1(9Z)/20:4(5Z,8Z,11Z,14Z)/22:0) (SMP0074472); De Novo Triacylglycerol Biosynthesis TG(16:1(9Z)/20:4(5Z,8Z,11Z,14Z)/22:1(13Z)) (SMP0074473); De Novo Triacylglycerol Biosynthesis TG(16:1(9Z)/20:4(5Z,8Z,11Z,14Z)/22:2(13Z,16Z)) (SMP0074474); De Novo Triacylglycerol Biosynthesis TG(16:1(9Z)/20:4(5Z,8Z,11Z,14Z)/22:4(7Z,10Z,13Z,16Z)) (SMP0074475); De Novo Triacylglycerol Biosynthesis TG(16:1(9Z)/20:4(5Z,8Z,11Z,14Z)/22:5(4Z,7Z,10Z,13Z,16Z)) (SMP0074476); De Novo Triacylglycerol Biosynthesis TG(16:1(9Z)/20:4(5Z,8Z,11Z,14Z)/22:5(7Z,10Z,13Z,16Z,19Z)) (SMP0074477); De Novo Triacylglycerol Biosynthesis TG(16:1(9Z)/20:4(5Z,8Z,11Z,14Z)/22:6(4Z,7Z,10Z,13Z,16Z,19Z)) (SMP0074478); De Novo Triacylglycerol Biosynthesis TG(16:1(9Z)/20:4(5Z,8Z,11Z,14Z)/24:0) (SMP0074479); De Novo Triacylglycerol Biosynthesis TG(16:1(9Z)/20:4(5Z,8Z,11Z,14Z)/24:1(15Z)) (SMP0074480); De Novo Triacylglycerol Biosynthesis TG(16:1(9Z)/20:4(8Z,11Z,14Z,17Z)/20:4(8Z,11Z,14Z,17Z)) (SMP0074481); De Novo Triacylglycerol Biosynthesis TG(16:1(9Z)/20:4(8Z,11Z,14Z,17Z)/20:5(5Z,8Z,11Z,14Z,17Z)) (SMP0074482); De Novo Triacylglycerol Biosynthesis TG(16:1(9Z)/20:4(8Z,11Z,14Z,17Z)/22:0) (SMP0074483); De Novo Triacylglycerol Biosynthesis TG(16:1(9Z)/20:4(8Z,11Z,14Z,17Z)/22:1(13Z)) (SMP0074484); De Novo Triacylglycerol Biosynthesis TG(16:1(9Z)/20:4(8Z,11Z,14Z,17Z)/22:2(13Z,16Z)) (SMP0074485); De Novo Triacylglycerol Biosynthesis TG(16:1(9Z)/20:4(8Z,11Z,14Z,17Z)/22:4(7Z,10Z,13Z,16Z)) (SMP0074486); De Novo Triacylglycerol Biosynthesis TG(16:1(9Z)/20:4(8Z,11Z,14Z,17Z)/22:5(4Z,7Z,10Z,13Z,16Z)) (SMP0074487); De Novo Triacylglycerol Biosynthesis TG(16:1(9Z)/20:4(8Z,11Z,14Z,17Z)/22:5(7Z,10Z,13Z,16Z,19Z)) (SMP0074488); De Novo Triacylglycerol Biosynthesis TG(16:1(9Z)/20:4(8Z,11Z,14Z,17Z)/22:6(4Z,7Z,10Z,13Z,16Z,19Z)) (SMP0074489); De Novo Triacylglycerol Biosynthesis TG(16:1(9Z)/20:4(8Z,11Z,14Z,17Z)/24:0) (SMP0074490); De Novo Triacylglycerol Biosynthesis TG(16:1(9Z)/20:4(8Z,11Z,14Z,17Z)/24:1(15Z)) (SMP0074491); De Novo Triacylglycerol Biosynthesis TG(16:1(9Z)/20:5(5Z,8Z,11Z,14Z,17Z)/20:5(5Z,8Z,11Z,14Z,17Z)) (SMP0074492); De Novo Triacylglycerol Biosynthesis TG(16:1(9Z)/20:5(5Z,8Z,11Z,14Z,17Z)/22:0) (SMP0074493); De Novo Triacylglycerol Biosynthesis TG(16:1(9Z)/20:5(5Z,8Z,11Z,14Z,17Z)/22:1(13Z)) (SMP0074494); De Novo Triacylglycerol Biosynthesis TG(16:1(9Z)/20:5(5Z,8Z,11Z,14Z,17Z)/22:2(13Z,16Z)) (SMP0074495); De Novo Triacylglycerol Biosynthesis TG(16:1(9Z)/20:5(5Z,8Z,11Z,14Z,17Z)/22:4(7Z,10Z,13Z,16Z)) (SMP0074496); De Novo Triacylglycerol Biosynthesis TG(16:1(9Z)/20:5(5Z,8Z,11Z,14Z,17Z)/22:5(4Z,7Z,10Z,13Z,16Z)) (SMP0074497); De Novo Triacylglycerol Biosynthesis TG(16:1(9Z)/20:5(5Z,8Z,11Z,14Z,17Z)/22:5(7Z,10Z,13Z,16Z,19Z)) (SMP0074498); De Novo Triacylglycerol Biosynthesis TG(16:1(9Z)/20:5(5Z,8Z,11Z,14Z,17Z)/22:6(4Z,7Z,10Z,13Z,16Z,19Z)) (SMP0074499); De Novo Triacylglycerol Biosynthesis TG(16:1(9Z)/20:5(5Z,8Z,11Z,14Z,17Z)/24:0) (SMP0074500); De Novo Triacylglycerol Biosynthesis TG(16:1(9Z)/20:5(5Z,8Z,11Z,14Z,17Z)/24:1(15Z)) (SMP0074501); De Novo Triacylglycerol Biosynthesis TG(16:1(9Z)/22:0/22:0) (SMP0074502); De Novo Triacylglycerol Biosynthesis TG(16:1(9Z)/22:0/22:1(13Z)) (SMP0074503); De Novo Triacylglycerol Biosynthesis TG(16:1(9Z)/22:0/22:2(13Z,16Z)) (SMP0074504); De Novo Triacylglycerol Biosynthesis TG(16:1(9Z)/22:0/22:4(7Z,10Z,13Z,16Z)) (SMP0074505); De Novo Triacylglycerol Biosynthesis TG(16:1(9Z)/22:0/22:5(4Z,7Z,10Z,13Z,16Z)) (SMP0074506); De Novo Triacylglycerol Biosynthesis TG(16:1(9Z)/22:0/22:5(7Z,10Z,13Z,16Z,19Z)) (SMP0074507); De Novo Triacylglycerol Biosynthesis TG(16:1(9Z)/22:0/22:6(4Z,7Z,10Z,13Z,16Z,19Z)) (SMP0074508); De Novo Triacylglycerol Biosynthesis TG(16:1(9Z)/22:0/24:0) (SMP0074509); De Novo Triacylglycerol Biosynthesis TG(16:1(9Z)/22:0/24:1(15Z)) (SMP0074510); De Novo Triacylglycerol Biosynthesis TG(16:1(9Z)/22:1(13Z)/22:1(13Z)) (SMP0074511); De Novo Triacylglycerol Biosynthesis TG(16:1(9Z)/22:1(13Z)/22:2(13Z,16Z)) (SMP0074512); De Novo Triacylglycerol Biosynthesis TG(16:1(9Z)/22:1(13Z)/22:4(7Z,10Z,13Z,16Z)) (SMP0074513); De Novo Triacylglycerol Biosynthesis TG(16:1(9Z)/22:1(13Z)/22:5(4Z,7Z,10Z,13Z,16Z)) (SMP0074514); De Novo Triacylglycerol Biosynthesis TG(16:1(9Z)/22:1(13Z)/22:5(7Z,10Z,13Z,16Z,19Z)) (SMP0074515); De Novo Triacylglycerol Biosynthesis TG(16:1(9Z)/22:1(13Z)/22:6(4Z,7Z,10Z,13Z,16Z,19Z)) (SMP0074516); De Novo Triacylglycerol Biosynthesis TG(16:1(9Z)/22:1(13Z)/24:0) (SMP0074517); De Novo Triacylglycerol Biosynthesis TG(16:1(9Z)/22:1(13Z)/24:1(15Z)) (SMP0074518); De Novo Triacylglycerol Biosynthesis TG(16:1(9Z)/22:2(13Z,16Z)/22:2(13Z,16Z)) (SMP0074519); De Novo Triacylglycerol Biosynthesis TG(16:1(9Z)/22:2(13Z,16Z)/22:4(7Z,10Z,13Z,16Z)) (SMP0074520); De Novo Triacylglycerol Biosynthesis TG(16:1(9Z)/22:2(13Z,16Z)/22:5(4Z,7Z,10Z,13Z,16Z)) (SMP0074521); De Novo Triacylglycerol Biosynthesis TG(16:1(9Z)/22:2(13Z,16Z)/22:5(7Z,10Z,13Z,16Z,19Z)) (SMP0074522); De Novo Triacylglycerol Biosynthesis TG(16:1(9Z)/22:2(13Z,16Z)/22:6(4Z,7Z,10Z,13Z,16Z,19Z)) (SMP0074523); De Novo Triacylglycerol Biosynthesis TG(16:1(9Z)/22:2(13Z,16Z)/24:0) (SMP0074524); De Novo Triacylglycerol Biosynthesis TG(16:1(9Z)/22:2(13Z,16Z)/24:1(15Z)) (SMP0074525); De Novo Triacylglycerol Biosynthesis TG(16:1(9Z)/22:4(7Z,10Z,13Z,16Z)/22:4(7Z,10Z,13Z,16Z)) (SMP0074526); De Novo Triacylglycerol Biosynthesis TG(16:1(9Z)/22:4(7Z,10Z,13Z,16Z)/22:5(4Z,7Z,10Z,13Z,16Z)) (SMP0074527); De Novo Triacylglycerol Biosynthesis TG(16:1(9Z)/22:4(7Z,10Z,13Z,16Z)/22:5(7Z,10Z,13Z,16Z,19Z)) (SMP0074528); De Novo Triacylglycerol Biosynthesis TG(16:1(9Z)/22:4(7Z,10Z,13Z,16Z)/22:6(4Z,7Z,10Z,13Z,16Z,19Z)) (SMP0074529); De Novo Triacylglycerol Biosynthesis TG(16:1(9Z)/22:4(7Z,10Z,13Z,16Z)/24:0) (SMP0074530); De Novo Triacylglycerol Biosynthesis TG(16:1(9Z)/22:4(7Z,10Z,13Z,16Z)/24:1(15Z)) (SMP0074531); De Novo Triacylglycerol Biosynthesis TG(16:1(9Z)/22:5(4Z,7Z,10Z,13Z,16Z)/22:5(4Z,7Z,10Z,13Z,16Z)) (SMP0074532); De Novo Triacylglycerol Biosynthesis TG(16:1(9Z)/22:5(4Z,7Z,10Z,13Z,16Z)/22:5(7Z,10Z,13Z,16Z,19Z)) (SMP0074533); De Novo Triacylglycerol Biosynthesis TG(16:1(9Z)/22:5(4Z,7Z,10Z,13Z,16Z)/22:6(4Z,7Z,10Z,13Z,16Z,19Z)) (SMP0074534); De Novo Triacylglycerol Biosynthesis TG(16:1(9Z)/22:5(4Z,7Z,10Z,13Z,16Z)/24:0) (SMP0074535); De Novo Triacylglycerol Biosynthesis TG(16:1(9Z)/22:5(4Z,7Z,10Z,13Z,16Z)/24:1(15Z)) (SMP0074536); De Novo Triacylglycerol Biosynthesis TG(16:1(9Z)/22:5(7Z,10Z,13Z,16Z,19Z)/22:5(7Z,10Z,13Z,16Z,19Z)) (SMP0074537); De Novo Triacylglycerol Biosynthesis TG(16:1(9Z)/22:5(7Z,10Z,13Z,16Z,19Z)/22:6(4Z,7Z,10Z,13Z,16Z,19Z)) (SMP0074538); De Novo Triacylglycerol Biosynthesis TG(16:1(9Z)/22:5(7Z,10Z,13Z,16Z,19Z)/24:0) (SMP0074539); De Novo Triacylglycerol Biosynthesis TG(16:1(9Z)/22:5(7Z,10Z,13Z,16Z,19Z)/24:1(15Z)) (SMP0074540); De Novo Triacylglycerol Biosynthesis TG(16:1(9Z)/22:6(4Z,7Z,10Z,13Z,16Z,19Z)/22:6(4Z,7Z,10Z,13Z,16Z,19Z)) (SMP0074541); De Novo Triacylglycerol Biosynthesis TG(16:1(9Z)/22:6(4Z,7Z,10Z,13Z,16Z,19Z)/24:0) (SMP0074542); De Novo Triacylglycerol Biosynthesis TG(16:1(9Z)/22:6(4Z,7Z,10Z,13Z,16Z,19Z)/24:1(15Z)) (SMP0074543); De Novo Triacylglycerol Biosynthesis TG(16:1(9Z)/24:0/24:0) (SMP0074544); De Novo Triacylglycerol Biosynthesis TG(16:1(9Z)/24:0/24:1(15Z)) (SMP0074545); De Novo Triacylglycerol Biosynthesis TG(16:1(9Z)/24:1(15Z)/24:1(15Z)) (SMP0074546); De Novo Triacylglycerol Biosynthesis TG(18:0/18:0/18:0) (SMP0074547); De Novo Triacylglycerol Biosynthesis TG(18:0/18:0/18:1(11Z)) (SMP0074548); De Novo Triacylglycerol Biosynthesis TG(18:0/18:0/18:1(9Z)) (SMP0074549); De Novo Triacylglycerol Biosynthesis TG(18:0/18:0/18:2(9Z,12Z)) (SMP0074550); De Novo Triacylglycerol Biosynthesis TG(18:0/18:0/18:3(6Z,9Z,12Z)) (SMP0074551); De Novo Triacylglycerol Biosynthesis TG(18:0/18:0/18:3(9Z,12Z,15Z)) (SMP0074552); De Novo Triacylglycerol Biosynthesis TG(18:0/18:0/18:4(6Z,9Z,12Z,15Z)) (SMP0074553); De Novo Triacylglycerol Biosynthesis TG(18:0/18:0/20:0) (SMP0074554); De Novo Triacylglycerol Biosynthesis TG(18:0/18:0/20:1(11Z)) (SMP0074555); De Novo Triacylglycerol Biosynthesis TG(18:0/18:0/20:2(11Z,14Z)) (SMP0074556); De Novo Triacylglycerol Biosynthesis TG(18:0/18:0/20:3(5Z,8Z,11Z)) (SMP0074557); De Novo Triacylglycerol Biosynthesis TG(18:0/18:0/20:3(8Z,11Z,14Z)) (SMP0074558); De Novo Triacylglycerol Biosynthesis TG(18:0/18:0/20:4(5Z,8Z,11Z,14Z)) (SMP0074559); De Novo Triacylglycerol Biosynthesis TG(18:0/18:0/20:4(8Z,11Z,14Z,17Z)) (SMP0074560); De Novo Triacylglycerol Biosynthesis TG(18:0/18:0/20:5(5Z,8Z,11Z,14Z,17Z)) (SMP0074561); De Novo Triacylglycerol Biosynthesis TG(18:0/18:0/22:0) (SMP0074562); De Novo Triacylglycerol Biosynthesis TG(18:0/18:0/22:1(13Z)) (SMP0074563); De Novo Triacylglycerol Biosynthesis TG(18:0/18:0/22:2(13Z,16Z)) (SMP0074564); De Novo Triacylglycerol Biosynthesis TG(18:0/18:0/22:4(7Z,10Z,13Z,16Z)) (SMP0074565); De Novo Triacylglycerol Biosynthesis TG(18:0/18:0/22:5(4Z,7Z,10Z,13Z,16Z)) (SMP0074566); De Novo Triacylglycerol Biosynthesis TG(18:0/18:0/22:5(7Z,10Z,13Z,16Z,19Z)) (SMP0074567); De Novo Triacylglycerol Biosynthesis TG(18:0/18:0/22:6(4Z,7Z,10Z,13Z,16Z,19Z)) (SMP0074568); De Novo Triacylglycerol Biosynthesis TG(18:0/18:0/24:0) (SMP0074569); De Novo Triacylglycerol Biosynthesis TG(18:0/18:0/24:1(15Z)) (SMP0074570); De Novo Triacylglycerol Biosynthesis TG(18:0/18:1(11Z)/18:1(11Z)) (SMP0074571); De Novo Triacylglycerol Biosynthesis TG(18:0/18:1(11Z)/18:1(9Z)) (SMP0074572); De Novo Triacylglycerol Biosynthesis TG(18:0/18:1(11Z)/18:2(9Z,12Z)) (SMP0074573); De Novo Triacylglycerol Biosynthesis TG(18:0/18:1(11Z)/18:3(6Z,9Z,12Z)) (SMP0074574); De Novo Triacylglycerol Biosynthesis TG(18:0/18:1(11Z)/18:3(9Z,12Z,15Z)) (SMP0074575); De Novo Triacylglycerol Biosynthesis TG(18:0/18:1(11Z)/18:4(6Z,9Z,12Z,15Z)) (SMP0074576); De Novo Triacylglycerol Biosynthesis TG(18:0/18:1(11Z)/20:0) (SMP0074577); De Novo Triacylglycerol Biosynthesis TG(18:0/18:1(11Z)/20:1(11Z)) (SMP0074578); De Novo Triacylglycerol Biosynthesis TG(18:0/18:1(11Z)/20:2(11Z,14Z)) (SMP0074579); De Novo Triacylglycerol Biosynthesis TG(18:0/18:1(11Z)/20:3(5Z,8Z,11Z)) (SMP0074580); De Novo Triacylglycerol Biosynthesis TG(18:0/18:1(11Z)/20:3(8Z,11Z,14Z)) (SMP0074581); De Novo Triacylglycerol Biosynthesis TG(18:0/18:1(11Z)/20:4(5Z,8Z,11Z,14Z)) (SMP0074582); De Novo Triacylglycerol Biosynthesis TG(18:0/18:1(11Z)/20:4(8Z,11Z,14Z,17Z)) (SMP0074583); De Novo Triacylglycerol Biosynthesis TG(18:0/18:1(11Z)/20:5(5Z,8Z,11Z,14Z,17Z)) (SMP0074584); De Novo Triacylglycerol Biosynthesis TG(18:0/18:1(11Z)/22:0) (SMP0074585); De Novo Triacylglycerol Biosynthesis TG(18:0/18:1(11Z)/22:1(13Z)) (SMP0074586); De Novo Triacylglycerol Biosynthesis TG(18:0/18:1(11Z)/22:2(13Z,16Z)) (SMP0074587); De Novo Triacylglycerol Biosynthesis TG(18:0/18:1(11Z)/22:4(7Z,10Z,13Z,16Z)) (SMP0074588); De Novo Triacylglycerol Biosynthesis TG(18:0/18:1(11Z)/22:5(4Z,7Z,10Z,13Z,16Z)) (SMP0074589); De Novo Triacylglycerol Biosynthesis TG(18:0/18:1(11Z)/22:5(7Z,10Z,13Z,16Z,19Z)) (SMP0074590); De Novo Triacylglycerol Biosynthesis TG(18:0/18:1(11Z)/22:6(4Z,7Z,10Z,13Z,16Z,19Z)) (SMP0074591); De Novo Triacylglycerol Biosynthesis TG(18:0/18:1(11Z)/24:0) (SMP0074592); De Novo Triacylglycerol Biosynthesis TG(18:0/18:1(11Z)/24:1(15Z)) (SMP0074593); De Novo Triacylglycerol Biosynthesis TG(18:0/18:1(9Z)/18:1(9Z)) (SMP0074594); De Novo Triacylglycerol Biosynthesis TG(18:0/18:1(9Z)/18:2(9Z,12Z)) (SMP0074595); De Novo Triacylglycerol Biosynthesis TG(18:0/18:1(9Z)/18:3(6Z,9Z,12Z)) (SMP0074596); De Novo Triacylglycerol Biosynthesis TG(18:0/18:1(9Z)/18:3(9Z,12Z,15Z)) (SMP0074597); De Novo Triacylglycerol Biosynthesis TG(18:0/18:1(9Z)/18:4(6Z,9Z,12Z,15Z)) (SMP0074598); De Novo Triacylglycerol Biosynthesis TG(18:0/18:1(9Z)/20:0) (SMP0074599); De Novo Triacylglycerol Biosynthesis TG(18:0/18:1(9Z)/20:1(11Z)) (SMP0074600); De Novo Triacylglycerol Biosynthesis TG(18:0/18:1(9Z)/20:2(11Z,14Z)) (SMP0074601); De Novo Triacylglycerol Biosynthesis TG(18:0/18:1(9Z)/20:3(5Z,8Z,11Z)) (SMP0074602); De Novo Triacylglycerol Biosynthesis TG(18:0/18:1(9Z)/20:3(8Z,11Z,14Z)) (SMP0074603); De Novo Triacylglycerol Biosynthesis TG(18:0/18:1(9Z)/20:4(5Z,8Z,11Z,14Z)) (SMP0074604); De Novo Triacylglycerol Biosynthesis TG(18:0/18:1(9Z)/20:4(8Z,11Z,14Z,17Z)) (SMP0074605); De Novo Triacylglycerol Biosynthesis TG(18:0/18:1(9Z)/20:5(5Z,8Z,11Z,14Z,17Z)) (SMP0074606); De Novo Triacylglycerol Biosynthesis TG(18:0/18:1(9Z)/22:0) (SMP0074607); De Novo Triacylglycerol Biosynthesis TG(18:0/18:1(9Z)/22:1(13Z)) (SMP0074608); De Novo Triacylglycerol Biosynthesis TG(18:0/18:1(9Z)/22:2(13Z,16Z)) (SMP0074609); De Novo Triacylglycerol Biosynthesis TG(18:0/18:1(9Z)/22:4(7Z,10Z,13Z,16Z)) (SMP0074610); De Novo Triacylglycerol Biosynthesis TG(18:0/18:1(9Z)/22:5(4Z,7Z,10Z,13Z,16Z)) (SMP0074611); De Novo Triacylglycerol Biosynthesis TG(18:0/18:1(9Z)/22:5(7Z,10Z,13Z,16Z,19Z)) (SMP0074612); De Novo Triacylglycerol Biosynthesis TG(18:0/18:1(9Z)/22:6(4Z,7Z,10Z,13Z,16Z,19Z)) (SMP0074613); De Novo Triacylglycerol Biosynthesis TG(18:0/18:1(9Z)/24:0) (SMP0074614); De Novo Triacylglycerol Biosynthesis TG(18:0/18:1(9Z)/24:1(15Z)) (SMP0074615); De Novo Triacylglycerol Biosynthesis TG(18:0/18:2(9Z,12Z)/18:2(9Z,12Z)) (SMP0074616); De Novo Triacylglycerol Biosynthesis TG(18:0/18:2(9Z,12Z)/18:3(6Z,9Z,12Z)) (SMP0074617); De Novo Triacylglycerol Biosynthesis TG(18:0/18:2(9Z,12Z)/18:3(9Z,12Z,15Z)) (SMP0074618); De Novo Triacylglycerol Biosynthesis TG(18:0/18:2(9Z,12Z)/18:4(6Z,9Z,12Z,15Z)) (SMP0074619); De Novo Triacylglycerol Biosynthesis TG(18:0/18:2(9Z,12Z)/20:0) (SMP0074620); De Novo Triacylglycerol Biosynthesis TG(18:0/18:2(9Z,12Z)/20:1(11Z)) (SMP0074621); De Novo Triacylglycerol Biosynthesis TG(18:0/18:2(9Z,12Z)/20:2(11Z,14Z)) (SMP0074622); De Novo Triacylglycerol Biosynthesis TG(18:0/18:2(9Z,12Z)/20:3(5Z,8Z,11Z)) (SMP0074623); De Novo Triacylglycerol Biosynthesis TG(18:0/18:2(9Z,12Z)/20:3(8Z,11Z,14Z)) (SMP0074624); De Novo Triacylglycerol Biosynthesis TG(18:0/18:2(9Z,12Z)/20:4(5Z,8Z,11Z,14Z)) (SMP0074625); De Novo Triacylglycerol Biosynthesis TG(18:0/18:2(9Z,12Z)/20:4(8Z,11Z,14Z,17Z)) (SMP0074626); De Novo Triacylglycerol Biosynthesis TG(18:0/18:2(9Z,12Z)/20:5(5Z,8Z,11Z,14Z,17Z)) (SMP0074627); De Novo Triacylglycerol Biosynthesis TG(18:0/18:2(9Z,12Z)/22:0) (SMP0074628); De Novo Triacylglycerol Biosynthesis TG(18:0/18:2(9Z,12Z)/22:1(13Z)) (SMP0074629); De Novo Triacylglycerol Biosynthesis TG(18:0/18:2(9Z,12Z)/22:2(13Z,16Z)) (SMP0074630); De Novo Triacylglycerol Biosynthesis TG(18:0/18:2(9Z,12Z)/22:4(7Z,10Z,13Z,16Z)) (SMP0074631); De Novo Triacylglycerol Biosynthesis TG(18:0/18:2(9Z,12Z)/22:5(4Z,7Z,10Z,13Z,16Z)) (SMP0074632); De Novo Triacylglycerol Biosynthesis TG(18:0/18:2(9Z,12Z)/22:5(7Z,10Z,13Z,16Z,19Z)) (SMP0074633); De Novo Triacylglycerol Biosynthesis TG(18:0/18:2(9Z,12Z)/22:6(4Z,7Z,10Z,13Z,16Z,19Z)) (SMP0074634); De Novo Triacylglycerol Biosynthesis TG(18:0/18:2(9Z,12Z)/24:0) (SMP0074635); De Novo Triacylglycerol Biosynthesis TG(18:0/18:2(9Z,12Z)/24:1(15Z)) (SMP0074636); De Novo Triacylglycerol Biosynthesis TG(18:0/18:3(6Z,9Z,12Z)/18:3(6Z,9Z,12Z)) (SMP0074637); De Novo Triacylglycerol Biosynthesis TG(18:0/18:3(6Z,9Z,12Z)/18:3(9Z,12Z,15Z)) (SMP0074638); De Novo Triacylglycerol Biosynthesis TG(18:0/18:3(6Z,9Z,12Z)/18:4(6Z,9Z,12Z,15Z)) (SMP0074639); De Novo Triacylglycerol Biosynthesis TG(18:0/18:3(6Z,9Z,12Z)/20:0) (SMP0074640); De Novo Triacylglycerol Biosynthesis TG(18:0/18:3(6Z,9Z,12Z)/20:1(11Z)) (SMP0074641); De Novo Triacylglycerol Biosynthesis TG(18:0/18:3(6Z,9Z,12Z)/20:2(11Z,14Z)) (SMP0074642); De Novo Triacylglycerol Biosynthesis TG(18:0/18:3(6Z,9Z,12Z)/20:3(5Z,8Z,11Z)) (SMP0074643); De Novo Triacylglycerol Biosynthesis TG(18:0/18:3(6Z,9Z,12Z)/20:3(8Z,11Z,14Z)) (SMP0074644); De Novo Triacylglycerol Biosynthesis TG(18:0/18:3(6Z,9Z,12Z)/20:4(5Z,8Z,11Z,14Z)) (SMP0074645); De Novo Triacylglycerol Biosynthesis TG(18:0/18:3(6Z,9Z,12Z)/20:4(8Z,11Z,14Z,17Z)) (SMP0074646); De Novo Triacylglycerol Biosynthesis TG(18:0/18:3(6Z,9Z,12Z)/20:5(5Z,8Z,11Z,14Z,17Z)) (SMP0074647); De Novo Triacylglycerol Biosynthesis TG(18:0/18:3(6Z,9Z,12Z)/22:0) (SMP0074648); De Novo Triacylglycerol Biosynthesis TG(18:0/18:3(6Z,9Z,12Z)/22:1(13Z)) (SMP0074649); De Novo Triacylglycerol Biosynthesis TG(18:0/18:3(6Z,9Z,12Z)/22:2(13Z,16Z)) (SMP0074650); De Novo Triacylglycerol Biosynthesis TG(18:0/18:3(6Z,9Z,12Z)/22:4(7Z,10Z,13Z,16Z)) (SMP0074651); De Novo Triacylglycerol Biosynthesis TG(18:0/18:3(6Z,9Z,12Z)/22:5(4Z,7Z,10Z,13Z,16Z)) (SMP0074652); De Novo Triacylglycerol Biosynthesis TG(18:0/18:3(6Z,9Z,12Z)/22:5(7Z,10Z,13Z,16Z,19Z)) (SMP0074653); De Novo Triacylglycerol Biosynthesis TG(18:0/18:3(6Z,9Z,12Z)/22:6(4Z,7Z,10Z,13Z,16Z,19Z)) (SMP0074654); De Novo Triacylglycerol Biosynthesis TG(18:0/18:3(6Z,9Z,12Z)/24:0) (SMP0074655); De Novo Triacylglycerol Biosynthesis TG(18:0/18:3(6Z,9Z,12Z)/24:1(15Z)) (SMP0074656); De Novo Triacylglycerol Biosynthesis TG(18:0/18:3(9Z,12Z,15Z)/18:3(9Z,12Z,15Z)) (SMP0074657); De Novo Triacylglycerol Biosynthesis TG(18:0/18:3(9Z,12Z,15Z)/18:4(6Z,9Z,12Z,15Z)) (SMP0074658); De Novo Triacylglycerol Biosynthesis TG(18:0/18:3(9Z,12Z,15Z)/20:0) (SMP0074659); De Novo Triacylglycerol Biosynthesis TG(18:0/18:3(9Z,12Z,15Z)/20:1(11Z)) (SMP0074660); De Novo Triacylglycerol Biosynthesis TG(18:0/18:3(9Z,12Z,15Z)/20:2(11Z,14Z)) (SMP0074661); De Novo Triacylglycerol Biosynthesis TG(18:0/18:3(9Z,12Z,15Z)/20:3(5Z,8Z,11Z)) (SMP0074662); De Novo Triacylglycerol Biosynthesis TG(18:0/18:3(9Z,12Z,15Z)/20:3(8Z,11Z,14Z)) (SMP0074663); De Novo Triacylglycerol Biosynthesis TG(18:0/18:3(9Z,12Z,15Z)/20:4(5Z,8Z,11Z,14Z)) (SMP0074664); De Novo Triacylglycerol Biosynthesis TG(18:0/18:3(9Z,12Z,15Z)/20:4(8Z,11Z,14Z,17Z)) (SMP0074665); De Novo Triacylglycerol Biosynthesis TG(18:0/18:3(9Z,12Z,15Z)/20:5(5Z,8Z,11Z,14Z,17Z)) (SMP0074666); De Novo Triacylglycerol Biosynthesis TG(18:0/18:3(9Z,12Z,15Z)/22:0) (SMP0074667); De Novo Triacylglycerol Biosynthesis TG(18:0/18:3(9Z,12Z,15Z)/22:1(13Z)) (SMP0074668); De Novo Triacylglycerol Biosynthesis TG(18:0/18:3(9Z,12Z,15Z)/22:2(13Z,16Z)) (SMP0074669); De Novo Triacylglycerol Biosynthesis TG(18:0/18:3(9Z,12Z,15Z)/22:4(7Z,10Z,13Z,16Z)) (SMP0074670); De Novo Triacylglycerol Biosynthesis TG(18:0/18:3(9Z,12Z,15Z)/22:5(4Z,7Z,10Z,13Z,16Z)) (SMP0074671); De Novo Triacylglycerol Biosynthesis TG(18:0/18:3(9Z,12Z,15Z)/22:5(7Z,10Z,13Z,16Z,19Z)) (SMP0074672); De Novo Triacylglycerol Biosynthesis TG(18:0/18:3(9Z,12Z,15Z)/22:6(4Z,7Z,10Z,13Z,16Z,19Z)) (SMP0074673); De Novo Triacylglycerol Biosynthesis TG(18:0/18:3(9Z,12Z,15Z)/24:0) (SMP0074674); De Novo Triacylglycerol Biosynthesis TG(18:0/18:3(9Z,12Z,15Z)/24:1(15Z)) (SMP0074675); De Novo Triacylglycerol Biosynthesis TG(18:0/18:4(6Z,9Z,12Z,15Z)/18:4(6Z,9Z,12Z,15Z)) (SMP0074676); De Novo Triacylglycerol Biosynthesis TG(18:0/18:4(6Z,9Z,12Z,15Z)/20:0) (SMP0074677); De Novo Triacylglycerol Biosynthesis TG(18:0/18:4(6Z,9Z,12Z,15Z)/20:1(11Z)) (SMP0074678); De Novo Triacylglycerol Biosynthesis TG(18:0/18:4(6Z,9Z,12Z,15Z)/20:2(11Z,14Z)) (SMP0074679); De Novo Triacylglycerol Biosynthesis TG(18:0/18:4(6Z,9Z,12Z,15Z)/20:3(5Z,8Z,11Z)) (SMP0074680); De Novo Triacylglycerol Biosynthesis TG(18:0/18:4(6Z,9Z,12Z,15Z)/20:3(8Z,11Z,14Z)) (SMP0074681); De Novo Triacylglycerol Biosynthesis TG(18:0/18:4(6Z,9Z,12Z,15Z)/20:4(5Z,8Z,11Z,14Z)) (SMP0074682); De Novo Triacylglycerol Biosynthesis TG(18:0/18:4(6Z,9Z,12Z,15Z)/20:4(8Z,11Z,14Z,17Z)) (SMP0074683); De Novo Triacylglycerol Biosynthesis TG(18:0/18:4(6Z,9Z,12Z,15Z)/20:5(5Z,8Z,11Z,14Z,17Z)) (SMP0074685); De Novo Triacylglycerol Biosynthesis TG(18:0/18:4(6Z,9Z,12Z,15Z)/22:0) (SMP0074686); De Novo Triacylglycerol Biosynthesis TG(18:0/18:4(6Z,9Z,12Z,15Z)/22:1(13Z)) (SMP0074687); De Novo Triacylglycerol Biosynthesis TG(18:0/18:4(6Z,9Z,12Z,15Z)/22:2(13Z,16Z)) (SMP0074688); De Novo Triacylglycerol Biosynthesis TG(18:0/18:4(6Z,9Z,12Z,15Z)/22:4(7Z,10Z,13Z,16Z)) (SMP0074689); De Novo Triacylglycerol Biosynthesis TG(18:0/18:4(6Z,9Z,12Z,15Z)/22:5(4Z,7Z,10Z,13Z,16Z)) (SMP0074690); De Novo Triacylglycerol Biosynthesis TG(18:0/18:4(6Z,9Z,12Z,15Z)/22:5(7Z,10Z,13Z,16Z,19Z)) (SMP0074691); De Novo Triacylglycerol Biosynthesis TG(18:0/18:4(6Z,9Z,12Z,15Z)/22:6(4Z,7Z,10Z,13Z,16Z,19Z)) (SMP0074692); De Novo Triacylglycerol Biosynthesis TG(18:0/18:4(6Z,9Z,12Z,15Z)/24:0) (SMP0074693); De Novo Triacylglycerol Biosynthesis TG(18:0/18:4(6Z,9Z,12Z,15Z)/24:1(15Z)) (SMP0074694); De Novo Triacylglycerol Biosynthesis TG(18:0/20:0/20:0) (SMP0074695); De Novo Triacylglycerol Biosynthesis TG(18:0/20:0/20:1(11Z)) (SMP0074696); De Novo Triacylglycerol Biosynthesis TG(18:0/20:0/20:2(11Z,14Z)) (SMP0074697); De Novo Triacylglycerol Biosynthesis TG(18:0/20:0/20:3(5Z,8Z,11Z)) (SMP0074698); De Novo Triacylglycerol Biosynthesis TG(18:0/20:0/20:3(8Z,11Z,14Z)) (SMP0074699); De Novo Triacylglycerol Biosynthesis TG(18:0/20:0/20:4(5Z,8Z,11Z,14Z)) (SMP0074700); De Novo Triacylglycerol Biosynthesis TG(18:0/20:0/20:4(8Z,11Z,14Z,17Z)) (SMP0074701); De Novo Triacylglycerol Biosynthesis TG(18:0/20:0/20:5(5Z,8Z,11Z,14Z,17Z)) (SMP0074702); De Novo Triacylglycerol Biosynthesis TG(18:0/20:0/22:0) (SMP0074703); De Novo Triacylglycerol Biosynthesis TG(18:0/20:0/22:1(13Z)) (SMP0074704); De Novo Triacylglycerol Biosynthesis TG(18:0/20:0/22:2(13Z,16Z)) (SMP0074705); De Novo Triacylglycerol Biosynthesis TG(18:0/20:0/22:4(7Z,10Z,13Z,16Z)) (SMP0074706); De Novo Triacylglycerol Biosynthesis TG(18:0/20:0/22:5(4Z,7Z,10Z,13Z,16Z)) (SMP0074707)

Protein: Dihydroxyacetone phosphate acyltransferase (gene GNPAT, UniProt A4IF87, BMDBP00212) (part 25 of 47)